cobaltous chloride (part 1 of 6)
Homo sapiens, Comparative Toxicogenomics Database, MeSH C018021

Cobaltous chloride results in decreased expression of mRNA:
- AAAS, AARS1, AASS, ABCB10, ABCC4, ABHD10, ABI3, ABR, ABRACL, ACACA, ACAD9, ACLY, ACSL4, ACTN1, ACTN4, ACTR3B, ACVRL1, ADA, ADAM10, ADAM23, ADAMTSL1, ADARB1, ADAT1, ADAT2, ADCY3, ADGRF5, ADGRG6, ADGRL4, ADISSP, ADSS2, ADTRP, AFAP1, AGL, AGO1, AGPS, AHNAK2, AHR, AHRR, AIMP2, AJUBA, AKAP1, AKT1, AKT3, ALDH18A1, ALDH1A2, ALDH1A3, ALDH1B1, AMD1, AMOTL1, ANAPC1, ANAPC15, ANGPT2, ANKRD1, ANKRD50, ANLN, ANPEP, ANTKMT, ANTXR1, ANXA11, ANXA3, APBB2, APEH, APEX1, APEX2, APLN, APP, APPL2, AR, ARCN1, ARHGAP18, ARHGAP24, ARHGAP29, ARHGDIB, ARHGEF1, ARHGEF10, ARHGEF15, ARHGEF28, ARL6IP4, ARMCX2, ARPC1B, ARPC2, ARPC5, ARRDC1, ARSJ, ASAP1, ASCC3, ASF1B, ASL, ATIC, ATP5MC1, ATP8B1, AURKA, AURKB, B4GALT2, B4GAT1, BASP1, BCAR3, BCAT1, BCAT2, BCKDK, BCR, BEX3, BID, BIRC5, BMAL2, BMI1, BMP4, BMP6, BMPR2, BMX, BNC1, BNC2, BOK, BOP1, BST1, BTBD6, BTF3L4, BUB1, C11orf68, C12orf75, CLMB, C1QBP, C1QTNF5, C5orf24, CABLES1, CAD, CADM3, CADPS2, CALCRL, CALD1, CALM1, CALM3, CALR, CAMK1, CAMK2N1, CAMKK2, CAP1, CAPN2, CAPRIN1, CAPZA2, CARD11, CARM1, CAV1, CAV2, CAVIN1, CAVIN3, CBFB, CBR4, CBX3, CBX5 (PMID 19320972)
- CBX6, CCDC14, CCDC25, CCDC71L, CCDC85B, CCN1, CCN2, CCNA2, CCNB1, CCNB2, CCND1, CCND2, CCNE2, CCNF, CCNG1, CCNI, CCNY, CCT5, CD2AP, CD46, CD9, CD93, CDC20, CDC25B, CDC42BPA, CDC42BPB, CDC42EP1, CDC42EP3, CDCA2, CDCA3, CDCA4, CDCA7L, CDCA8, CDH11, CDH2, CDH5, CDK17, CDK2, CDK2AP1, CDK6, CELF1, CELF2, CENPA, CENPB, CENPI, CENPM, CENPV, CEP170, CEP41, CEP55, CFI, CFL1, CGGBP1, CGNL1, CHAMP1, CHEK1, CHLSN, CHML, CHMP2A, CHMP6, CHN1, CHRAC1, CHST2, CIDEB, CIT, CKAP4, CKLF, CLCN4, CLDN11, CLEC14A, CLEC1A, CLIC4, CLN6, CLSTN1, CMIP, CMTM3, CMTM7, CNN2, CNPY2, CNTROB, COA3, COBLL1, COG8, COL12A1, COL4A1, COL5A2, COMMD4, COMT, COPS6, COQ2, CORO1C, COTL1, COX11, CPNE1, CPPED1, CREB3L2, CRIM1, CRIP2, CS, CSK, CSRP1, CTBP1, CTBP1-DT, CTCF, CTNNB1, CTNND1, CTPS1, CTSC, CTTN, CTXN1, CXCL1, CYC1, CYFIP1, CYFIP2, CYP51A1, CYTL1, CYYR1, DAB2, DAB2IP, DALRD3, DAP, DARS2, DBN1, DBNL, DCAF16, DCBLD2, DCHS1, DCPS, DCTD, DCXR, DDAH1, DDB2, DDHD2, DDR2, DDX17, DDX19A, DDX21, DEK, DENR, DERA, DHCR24, DHCR7, DHRS1, DHX33, DHX9, DIMT1, DIPK1B, DIS3L, DIS3L2, DIXDC1 (PMID 19320972)
- DKC1, DKK1, DLC1, DLGAP5, DMAC1, DNAJC10, DNMT1, DOCK1, DOCK6, DOCK9, DPAGT1, DPYD, DPYSL2, DPYSL3, DR1, DRAM1, DUS1L, DUSP11, DUSP23, DUSP7, DUT, DXO, DYNC2I2, DYNLT1, DYSF, EBNA1BP2, ECH1, ECHDC1, ECT2, EDIL3, EDN1, EFEMP1, EFHD2, EHD1, EHD2, EHD4, EI24, EID1, EIF1AX, EIF2B1, EIF4EBP2, EIF4G1, EIF4G2, EIF4G3, ELK3, ELMO1, ELOVL5, EMCN, EML1, EML3, ENC1, ENDOD1, ENDOG, ENG, ENOSF1, ENTR1, ENTREP3, EOGT, EPB41L3, EPHB2, EPHB4, EPN2, ERCC1, ERCC2, ERG, ERG28, ERGIC1, ESM1, ESYT1, ETV6, EVA1C, EVL, EXO1, EXOC6, EXOG, EXOSC2, EXOSC8, EXT1, EXTL2, EZH2, F2R, FAAP100, FADS1, FADS2, FADS3, FAM107B, FAM120A, PSME3IP1P1, MIMS2, FAM216A, FAM241A, FAM43A, FANCF, FAR2, FARP1, FARSB, FASN, FBLIM1, FBN2, FBXO22, FBXO5, FBXW8, FCHSD2, FDPS, FEN1, FERMT2, FEZ2, FGD4, FGD5, FH, FHIP2B, FHOD1, FIBP, FIGNL1, FJX1, FKBP11, FKBP1B, FKBP3, FKBP5, FLNA, FLNB, FLOT2, FLT1, FMNL3, FNDC3B, FOXM1, FRMD4A, FRMD6, FRY, FSCN1, FSTL3, FTSJ1, FUBP1, FURIN, FUT8, FXN, FZD4, GABBR2, GALK1, GALNT1, GALNT10, GALNT6, GALNT7, GART, GAS6, GASK1B, GATA6, GATAD2A, GATD1, GBA2 (PMID 19320972)
- GCDH, GEMIN4, GFUS, GGT5, GIMAP1, GIMAP6, GIMAP7, GINS1, GIPC2, GJA1, GLIPR1, GLIPR2, GMEB1, GMIP, GMPPB, GNA12, GNAI2, GNAQ, GNAS, GNB1, GNB1L, GNB4, GNG11, GNG12, GNL2, GNL3, GNL3L, GNPNAT1, GNPTAB, GOLM1, GOLPH3, GOT2, GPR4, GPSM1, GRAP, GRB10, GRK5, GSDME, GSN, GSPT1, GSTK1, GTF2I, GTSE1, GUF1, H1-0, H1-1, H1-2, H1-4, H1-5, H2AC15, H2AC21, H2AC8, H2AJ, H2AZ1, H2AZ2, H2BC14, H2BC4, H2BC7, H3C11, H3C4, H4C3, H4C6, HARS2, HAUS7, HCFC1, HDDC3, HEATR1, HEATR3, HEBP2, HGSNAT, HHEX, HHIP, HIF1A, HIP1R, HIVEP1, HJURP, HMGA2, HMGN3, HNRNPA2B1, HNRNPAB, HNRNPD, HNRNPDL, HNRNPF, HNRNPK, HNRNPR, HNRNPU, HNRNPUL1, HPCAL1, HPRT1, HTRA1, HYAL2, HYI, HYOU1, IARS1, IARS2, ICAM2, ICMT, ID1, ID3, IDH2, IFRD2, IGF2BP1, IGF2BP2, IGF2BP3, IGFBP4, IGFBP7, IL33R, IL4R, IL6ST, ILF2, ILF3, ILK, INTS3, IPO11, IPO4, IPO5, IPO9, IRAK1, IRF2BPL, ISG20L2, ISOC1, ISYNA1, ITGA2, ITGA6, ITGB3, ITPR2, ITSN1, IVD, IVNS1ABP, JAG2, JPT1, JUP, KANK1, KAT2A, KCTD12, KDELR3, KDM1A, KDR, KHDRBS3, KIF13A, KIF1C, KIF20A, KIF23, KIF2C, KIF4A, KLF13, KLHL13, KLHL4, KLHL9, KNL1 (PMID 19320972)
- KRT19, KRT7, L3MBTL3, LAMA4, LDLR, LETM1, LHFPL6, LIMA1, LIMS2, LINC02915, LIX1L, LMNB1, LMNB2, LPCAT2, LPCAT3, LRBA, LRIG3, LRP5, LRRC32, LRRC8C, LRRC8D, LSM14A, LSM7, LSS, LTBP1, LTBP2, LUZP1, LXN, LYPD6, MAGED1, MAGED2, MAGEF1, MALL, MAML2, MAN2C1, MANF, MANSC1, MAP4, MAPK12, MAPKAP1, MARCHF3, MARCKS, MARCKSL1, MARVELD1, MAT2A, MBNL1, MCM2, MCM3, MCM4, MCM5, MCM6, MCMBP, MDFI, MDN1, ME3, MECOM, MED14, MELK, METAP1, METTL5, MEX3D, MGARP, MGAT4A, MGLL, MICAL2, MICALL1, MIOS, MIPOL1, MKI67, MME, MMP14, MMP16, MMP2, MMRN1, MOV10, MOV10L1, MPDZ, MPHOSPH6, MPP4, MPRIP, MPZL2, MRPL17, MRPL42, MRPS25, MRPS26, MRPS31P5, MRTFB, MSRB3, MT1L, MTA1, MTA2, MTCH2, MTCL1, MTG1, MTHFD1, MTHFD1L, MTR, MTURN, MTUS1, MUS81, MVB12A, MYADM, MYBBP1A, MYBL2, MYC, MYEF2, MYH10, MYH9, MYO10, MYO19, MYO1C, MYO1D, MYO1E, MYO5A, MYOF, NAA40, NABP1, NABP2, NAGA, NAGLU, NARS1, NARS2, NAV1, NAXE, NCAPD2, NCAPD3, NCAPG2, NCAPH, NCBP2, NUCLEOLIN, NDRG3, NDST2, NDUFA7, NDUFAF3, NDUFV1, NEDD9, NEGR1, NEK6, NELFE, NES, NETO2, NF2, NFIB, NFKB1, NICN1, NIP7, NIPSNAP1, NIPSNAP2, NIPSNAP3A, NLK (PMID 19320972)
- NLN, NLRP1, NME4, NMT2, NNMT, NOL6, NOP16, NOX4, NPAS2, NPRL3, NR2F2, NR3C2, NR5A2, NRCAM, NREP, NRG1, NRP1, NRP2, NSD2, NT5DC2, NTHL1, NTN4, NUAK1, NUCKS1, NUDT13, NUP155, NUP37, NUP93, OGFRL1, OGG1, OGT, OIP5, OXCT1, P3H3, PAFAH1B3, PAGR1, PAICS, PAK1IP1, PALM2AKAP2, PALMD, PAPSS1, PAQR3, PAQR4, PARP1, PARP12, PARVA, PAXIP1, PBRM1, PCDH10, PCMTD2, PCNA, PDCD1LG2, PDCD2, PDE3A, PDGFC, PDIA4, PDIA5, PDIA6, PDLIM1, PDLIM5, PDS5A, PECAM1, PEX26, PEX7, PFN1, PGAP6, PGM2, PGM2L1, PHACTR2, PHB1, PHF14, PHF19, PHLDA1, PHLDA2, PHLDB1, PHLDB2, PI4K2B, PIAS3, PIEZO1, PIGQ, PIGW, PIK3C2A, PIK3R1, PINX1, PKN1, PKN3, PKNOX1, PKP4, PLCB1, PLCB3, PLCL1, PLEKHA5, PLK1, PLK2, PLS3, PLSCR4, PLXNA2, PLXNA4, PLXNB1, PLXND1, PMEPA1, PMPCA, PNPO, PODXL, POGK, POGLUT3, POLA1, POLA2, POLD2, POLE4, POLR1G, POP7, PPAT, PPIC, PPIL1, PPIL2, PPP1CA, PPP1CC, PPP1R12C, PPP1R35, PPP3CB, PPP4R1, PPRC1, PPT1, PRC1, PREX1, PREX2, PRICKLE1, PRIM1, PRKACA, PRKAG2, PRKAR2A, PRKAR2B, PRKCA, PRKCE, PRKCH, PRKD3, PRKDC, PRPF19, PRPS2, PRR11, PRSS23, PSIP1, PSME3, PSMG1, PTBP1, PTBP3, PTGER4, PTGS1, PTMS (PMID 19320972)
- PTP4A2, PTPN14, PTPRF, PTPRG, PTX3, PUDP, PUS7, PWP2, PXMP2, PXN, QKI, QPCT, RAB27A, RAB31, RAB33B, RAC3, RAD51D, RAI14, RALA, RALGPS2, RANGAP1, RANGRF, RAP2A, RARB, RASA1, RASGRP3, RBBP7, RBL1, RBL2, RBM14, RBM15B, RBMS1, RBMS2, RCC1, RCC2, RDX, RELL1, RFC2, RFC4, RFT1, RFTN1, RFXANK, RGCC, RGL2, RGS4, RGS5, RHOBTB1, RHOBTB3, RHOJ, RIOX2, RNASEH2A, RNASEH2B, RNF144B, RNF170, RNF41, RNPEPL1, ROBO4, ROCK2, RPGR, RPIA, RPL39L, RPP25L, RPS6KA2, RPS6KA4, RRAS, RRBP1, RRM2, RRP1B, RRP7BP, RRS1, RTL8A, RUSC1-AS1, RUVBL1, RWDD2B, S1PR1, SACS, SAMD4A, SAMHD1, SARNP, SASH1, SCARA3, SCARB1, SCD, SCFD2, SCLY, SCN1B, SCP2, SCRIB, SCRN1, SDF2L1, SDR39U1, SEC14L1, SEH1L, SELENOH, SEMA3F, SENP3, SEPHS1, SEPTIN11, SEPTIN2, SEPTIN8, SERPINB9, SET, SF3B3, SFRP1, SFT2D3, SFXN1, SFXN4, SGK1, SH2B3, SH3BGRL, SH3RF1, SHKBP1, SIGMAR1, SIPA1, SIPA1L2, SKA2, SKIL, SKP2, SLC12A2, SLC19A1, SLC1A5, SLC23A2, SLC25A11, SLC25A12, SLC25A13, SLC25A15, SLC25A19, SLC25A24, SLC25A39, SLC26A2, SLC27A4, SLC29A1, SLC33A2, SLC35F2, SLC37A4, SLC38A1, SLC39A13, SLC39A14, SLC44A1, SLC5A6, SLC7A1, SLC7A5, SLC7A6, SLFN11, SMAD1, SMAD2, SMARCA1, SMARCA4, SMARCC1, SMARCC2 (PMID 19320972)
- SMARCD1, SMC1A, SMURF2, SMYD2, SNCA, SNTB2, SNU13, SNX15, SNX5, SORBS2, SORT1, SPATS2L, SPC25, SPDL1, SPHK1, SPIN1, SPOCD1, SPOCK1, SPRY2, SQLE, SREBF1, SREBF2, SRGAP1, SRI, SRM, SRPX, SRRM2, SRSF2, SRSF7, SSR1, SSR3, SSRP1, STAB1, STAG1, STAT5B, STAT6, STEAP3, STK25, STK26, STK32B, STK39, STMN1, STN1, STOML2, STRBP, STX10, SULF2, SULT1B1, SVIL, SWAP70, SYNCRIP, SYNJ2, TADA3, TAF10, TAF1B, TARBP1, TAX1BP3, TBC1D1, TBC1D16, TBC1D4, TBC1D7, TBCD, TBL1X, TCEAL4, TCF12, TCF19, TCF3, TCF4, TCP11L1, TEK, TFDP1, TFPI2, TGFB1I1, TGFBR2, TGM2, THBS1, THEM6, THOP1, THSD4, TIE1, TJP2, TK1, TK2, TLE5, TLNRD1, TMEFF1, TMEM106C, TMEM123, TMEM14A, TMEM14B, TMEM158, TMEM168, TMEM185B, TMEM216, TMEM237, TMEM243, TMEM47, TMEM65, TMEM98, TMPO, TMTC4, TNFAIP1, TIPE3, TNFRSF21, TNFSF4, TNIK, TOP2A, TOX, TP53I3, TPM1, TPX2, TRABD, TRAF7, TRAP1, TREX1, TRIAP1, TRIM22, TRIM25, TRIM5, TRIOBP, TRIP13, TROAP, TSEN15, TSEN2, TSPAN12, TSPAN31, TSPO, TST, TTC3, TTF2, TTL, TTLL12, TTLL4, TTYH3, TUBA8, TUBB, TUBB6, TUBGCP4, TUG1, TWSG1, TXNDC17, TXNDC5, TXNIP, TXNRD2, TYK2, TYMS, UBA1, UBAP2, UBAP2L, UBE2C (PMID 19320972)
- UBE2G2, UBE2J1, UBE2T, UBLCP1, UBTF, UCHL3, UCK2, ULK3, UMPS, UNG, UQCC2, URB2, UROS, USP13, USP18, USP31, USP46, VAC14, VAMP2, VARS1, VASP, VCL, VEGFC, VEPH1, VPS28, VPS36, VPS53, WARS1, WDHD1, WDR1, WDR12, WDR4, WDR6, WDR73, WDR77, WWC3, WWTR1, XBP1, XPO5, XRCC5, XXYLT1, YWHAB, YWHAH, ZBTB14, ZC3H7B, ZDHHC13, ZDHHC16, ZDHHC2, ZDHHC21, ZDHHC8, ZFP36L1, ZFP36L2, ZNF207, ZNF217, ZNF462, ZNF521, ZNF580, ZNF664, ZNRF1, ZWILCH, ZWINT, ZYX (PMID 19320972)
- ABCC3, ABCF2, ABCG2, ACTR1A, ACTR2, ACY1, ACYP1, ADAM12, ADAM17, ADK, AGA, AGK, AGPAT1, AGR2, AK2, AKIP1, AKR1A1, AKR7A2, ALDH3A1, ALDH3A2, ALDH3B1, ALDH7A1, ALG13, ALG8, AMACR, AMMECR1, ANP32A, ANXA8, AP1S1, AP2M1, AP2S1, APIP, APOBEC3B, APRT, AQP3, ARF3, ARFRP1, ARHGAP1, ARHGAP11A, ARHGAP8, ARID1A, ARL2, ARL3, ARL4D, ARPC4, ASPH, ASPM, ASS1, ATAD2, ATP2A2, ATP5ME, ATP5MF, ATRAID, B3GAT3, B4GALT5, B4GALT7, B9D1, BANF1, BCKDHB, BCL2L2, BCLAF1, C11orf68, BMP1, BRCA1, BSG, BUD23, C11orf24, C19orf53, C1GALT1C1, C1RL, C5, CADM1, CALU, CAMK1G, CAMK2A, CARF, CARHSP1, CCND3, CCT2, CD151, CD24, CDC25C, CDC37, CDC42SE1, CDC6, CDK1, CDK4, CDK5, CDKN2C, CDKN3, CEACAM6, CELSR1, CELSR2, CENPF, CENPX, CEP63, CETN3, CHMP4A, CIAO1, CIAO2B, CIRBP, CKS1B, CKS2, CLN3, COA4, COCH, COG4, COL4A2, COL4A6, COPA, COPE, COPS7A, COQ7, COQ9, CORT, COX15, COX7B, CPS1, CPSF6, CRAT, CRELD2, CRYZ, CSGALNACT1, CTDSP1, CUEDC2, CUL4B, CUTA, CXCL5, CYB5B, CYBC1, CYCS, CYP1B1, CYP24A1, DAD1, DAG1, DAZAP2, DBF4, DBI, DCTN1, DCTPP1, DDAH2, DDOST, DDX11, DDX3X, DDX56, DECR1, DEGS1, DEPDC1, DESI2, DET1 (PMID 19376846)
- DGCR6, DGCR8, DHFR, DHPS, DHRS12, CCDC85B, DLEU2, DLL3, DMAC2L, DNAJB12, DNASE2, DNPH1, DPM2, DPM3, DRAP1, DTYMK, DYRK4, DZIP3, EDF1, EFCAB11, EHBP1, EIF5B, ELOB, ELOVL6, ELP4, ELP5, EMC9, EMG1, ENO1, ENSA, EPHX1, ERBB2, ERF, ERGIC3, ERLIN2, ESPL1, ETFB, ETV5, EXOC7, EXOSC4, EXOSC5, EXOSC9, FABP5, FAHD2A, TIMCC, FAM149B1, FANCI, FANCL, FARSA, FERMT1, FGA, FGG, FGL1, FIS1, FKBP14, FKBP1A, FKBP2, FLAD1, FLOT1, FN1, FOXC1, FZD5, G6PC3, G6PD, GALE, GALT, GANAB, GATD3, GATM, GCHFR, GCN1, GCSH, GDI2, GET1, GGA1, GGCX, GINS2, GMDS, GNB5, GNG10, GOLGA1, GPKOW, GPR37, GPX2, GSAP, GSS, GSTA4, GSTZ1, GTF2H5, GTF2IRD1, GTF3C2, H1-10, H2AC6, H2AX, H2BC8, HACD1, HACL2, HAT1, HAVCR1, HCFC1R1, HEMK1, HFE, HGH1, HIBCH, HIGD2A, HMBS, HMGB1, HMGB3, HMMR, HNRNPA3, HNRNPC, HNRNPH1, HNRNPH2, HOXB6, HPF1, HPGD, HSBP1, HSD17B8, HSPE1, HTATIP2, HTRA2, HYAL1, HYPK, ID4, IFITM2, IFT27, IFT81, IL1R2, INSL4, IRS1, ITGB5, ITIH2, ITPR3, KDELR1, KIF11, KIF14, KIF18A, KIF18B, KIF22, KLHL20, KNTC1, KPNA2, KRT8, KYAT1, KYNU, LAMTOR2, LANCL1, LBHD1, LCN2, LDAH (PMID 19376846)
- LGALS1, LMF1, LRFN3, LRP8, LRRC14, LSM3, LSM4, LSM5, LUC7L3, LY6E, M6PR, MAGOH, MC1R, MCFD2, MCM7, MCRS1, MCTS1, MED22, MED6, MGMT, MID1, MIPEP, MIS12, MLST8, MMP24, MOAP1, MRFAP1L1, MRM2, MRPL12, MRPL20, MRPL35, MRPL40, MRPS11, MRPS14, MRPS16, MRPS18A, MRPS7, MRTO4, MST1R, MTB, MTCP1, MTMR1, MTMR4, MUC5B, MUTYH, MYCBP, MYO5C, MYRF, NAB1, NAE1, NAGK, NASP, NAV2, NBL1, NDUFA1, NDUFA13, NDUFA2, NDUFA3, NDUFB1, NDUFB2, NDUFB3, NDUFB7, NDUFB8, NDUFS8, NEDD8, NEIL3, NEK1, NEK2, NEK9, NFYB, NFYC, NINL, NKIRAS2, NME1, NNT, NHP2, NQO1, NR2F1, NSMCE4A, NUBPL, NUCB1, NUP62CL, NUP88, NUP98, NUSAP1, NUTF2, OAS1, OBSL1, OGDH, OLR1, ORAI2, ORMDL2, OTUB1, OXA1L, P3H4, PA2G4, PABPN1, PAN2, PARK7, PARVB, PASK, PBK, PEBP1, PBX1, PCBD1, PCIF1, PDCD4, PDCD5, PDCL3, PDE4A, PDE6D, PDGFRL, PDHA1, PDHB, PDXK, PEG10, PEMT, PFAS, PFDN6, PGD, PHF10, PHGDH, PHTF2, PIGC, PIGF, PIGO, PIGP, PIGV, PIH1D1, PIMREG, PIR, PKD2, PKM, PLA2G12A, PLA2G4A, PLAU, PLAUR, PLGRKT, PLPP2, PLSCR1, PMF1, PMS2P1, PMS2P2, PMS2P3, PMS2P5, PNN, POLD4, POLDIP3, POLE2, POLG2 (PMID 19376846)
- POLR2E, POLR2F, POLR2I, POLR2J, POLR2J2, POLR2K, POLR2L, POLR3K, POMZP3, PON2, PON3, POP5, PPCDC, PPCS, PPIB, PPIE, PPIH, PPP1R7, PPP1R9A, PPP2R1A, PPP4R3B, PQBP1, PREPL, PRMT1, PRMT3, PRPF4, PSAT1, PSEN2, PSENEN, PSMC3, PSME2, PSMF1, PSPH, PSRC1, PTMA, PTMAP7, PTPA, PTPN11, PTPN18, PTPRO, PTTG1, PTTG3P, PYCR1, RAB1B, RAB26, RABEPK, RABL2B, RAD51C, RANBP1, RARRES1, RBBP4, RBFA, RBM12, RBM3, RBX1, RFC5, RHBDF2, RHEB, RING1, RITA1, RMDN1, RNASEH1, RNF141, RNF167, RNF5, RPA3, RPE, RPH3AL, RPL21, RRM1, RRP7A, RSAD1, RUSF1, RUVBL2, S100A11, S100A3, S100A6, S100A9, S100P, SAE1, UTP3, SDC1, SDHAF3, SDHC, SEC23B, SECISBP2, SELENBP1, SEMA3C, SEMA4G, SERF2, SF3B2, SF3B5, SFPQ, SH3GLB2, SHC1, SHCBP1, SHFL, SHMT2, SIK2, SIVA1, SLC16A5, SLC22A3, SLC25A40, SLC27A2, SLC2A4RG, SLC35H1, SLC39A1, SLC39A4, SLC4A7, SLCO1B3, SLIRP, SLX1B, SMARCD2, SMC2, SMYD3, SNAP25, SNRNP25, SNRPB, SNRPF, SNRPG, SNRPN, SNX19, SORD, SORL1, SOX4, SPA17, SPCS3, SPOP, SPRN, SPTSSA, SRSF10, SRSF5, SSBP1, ST3GAL5, ST6GALNAC4, STEAP1, STX8, SUCLG2, SUGP2, SUMO1, SUPT16H, SVEP1, SYNGR2, TAF15, TAGLN2, TAPBP, TASOR, TBL3, TCTN3, TECR (PMID 19376846)
- TFAM, TFCP2, THADA, THBD, THSD7A, TIMM10, TIMM13, TIMM17A, TIMM17B, TIMM23, TIMM8B, TKFC, TM9SF1, TMEM177, TMEM186, TMEM222, TMEM223, TMEM258, TMEM267, TMSB4X, TMUB2, TMX1, TMX4, TNFRSF12A, TNFSF13, TNNT1, TNPO2, TNS2, TNS3, TOMM22, TOX3, TP53TG1, TPP1, TRAPPC2L, TRAPPC4, TRAPPC6A, TREX2, TRIM14, TRIM16, TSC1, TSPAN4, TTC31, TTI1, TUBG1, TUBGCP5, TXN2, U2AF2, UBE2N, UBL5, UGDH, UGT1A6, UPK3B, UQCR10, UQCR11, UQCRC1, UQCRC2, UQCRQ, USB1, USH1C, USP10, UXT, VAMP8, VCAN, VPS45, WASHC3, WDR45, WIPF1, WLS, YIF1A, YLPM1, YWHAE, YWHAZ, ZBED5, ZBTB25, ZBTB38, ZDHHC11, ZHX2, ZMYM6, ZNF185, ZNF302, ZNF607 (PMID 19376846)
- ACP3, ACSM3, ARHGAP22, ATF5, BEX4, BOLA3, CA1, CCDC34, CYP3A5, EIF2AK2, GAD1, GATA1, GYPA, GYPE, HEMGN, KCNH2, KISS1R, LIPH, MYB, NFE2, NMRAL1, PIK3R2, RELN, RHAG, RHOXF2, RHOXF2B, SLC10A4, SLC1A3, SOX21, SPIN4, SPR, STAT5A, TESC, TFDP2, TMT1A, TSPAN32, UBASH3B, VEGFB, XK, ZNF121 (PMID 22941251)
- AKR1C3, ALDH1A1, ATP6V1A, AXL, BAG1, CNDP2, DLG1, EZR, FASLG, FAT2, FBXL2, GFRA2, GLCE, GPD2, ICAM1, IFNA4, IFNAR2, MAPK10, MAZ, MTHFS, NDRG4, NT5E, S100A4, SERBP1, SEZ6L, SIN3A, SRSF1, TFRC, TIMP2, TMEM230, TNFRSF9 (PMID 17553155)
- BTN3A3, CRY2, CTAGE3P, DCN, DMRT2, DNMT3L, GALK2, GDF15, HERC5, HLA-DMB, IQGAP2, KRT1, LAMP3, MAL, MMP1, MOSPD2, OARD1, OR4N4, PTPRZ1, SOX2, SPATA7, TAF9B, TMC1, TMEM140, ZNF438 (PMID 20105288)
- AIMP1, CDK5R1, CLDN14, CXCL8, LAMB1, MYL5, NRDC, PIK3CD, PLCG1, PLCG2, PLPP1, SEMA4F, TGFB2, THY1 (PMID 26314263)
- ASCL2, FABP1, FABP3, PPARA, PPARD, PPARG (PMID 15708366)
- FABP4, LIPE, SLC2A4, UCP2 (PMID 12032628)
- AK1, HIF3A, VEGFA (PMID 19502547)
- EEF1E1, IL18R1, RRP15 (PMID 22202117)
- EGLN2, HIF1AN, P4HTM (PMID 15695372)
- COL18A1, SERPINH1 (PMID 13679210)
- BCL2 (PMID 17786326)
- CCL2 (PMID 14652683)
- CFLAR (PMID 25125499)
- CYP3A4 (PMID 19695866)
- DICER1 (PMID 25351418)
- ESR1 (PMID 12746304)
- HAMP (PMID 25633564)
- IL1B (PMID 29594315)
- IL6 (PMID 26800359)
- IQSEC1 (PMID 26378417)
- NAA10 (PMID 16705796)
- PNPLA2 (PMID 22917661)
- RAMP2 (PMID 11754965)

Cobaltous chloride results in increased expression of mRNA:
- ABHD3, ABI1, ACBD3, ACSL3, ACTR6, ADA, ADD3, ADRM1, AGTPBP1, AK3, AKAP17A, AKAP8L, AKAP9, ANAPC2, ANK2, ANKHD1, ANKLE2, ANKRD11, ANXA2P1, APC, APPBP2, ARFGAP3, ARHGAP12, ARHGEF2, ARHGEF7, ARID4B, ARIH1, ASAP2, ATF2, ATF3, ATG12, ATG4A, ATMIN, ATP1B1, ATP2B4, ATP2C1, ATP6AP1, ATP6AP2, ATP6V0E1, ATP6V1A, ATP6V1H, AVPI1, AZIN1, B4GALT1, BBC3, BCL10, BMP2, BNIP1, BNIP2, C1S, C6orf62, CA9, CACTIN, CACYBP, CAMK2G, CAMLG, CAND1, CAPN15, CAPRIN2, CARF, CASP6, CASP7, CBLB, CBX4, CCDC47, CCDC59, CCNB1IP1, CCNG2, CCNI, CCNT2, CCSER2, CD44, CD47, CD55, CDC40, CDK11A, CDK11B, CDK17, CDK8, CEBPG, CEP170, CEP57, CEP76, CGRRF1, CHD1, CHERP, CHFR, CHIC2, CHMP2B, CHORDC1, CHSY1, CITED2, CIZ1, CLCN7, CLDND1, CLEC2B, CLPB, CLTA, CLTB, CMAS, CNOT8, COA1, COPS2, COQ10B, CPSF1, CRCP, CREM, CROCCP2, CRY1, CSGALNACT2, CSNK1A1, CSNK1D, CTBS, CTH, CTU2, CYTH1, DAPK3, DDIT3, DDX54, DENND1B, DHX40, DIP2A, DLGAP4, DMXL1, DNAJC11, DNAJC2, DNTTIP2, DOHH, DPH5, DRD5, DUSP1, DUSP12, DUSP6, EEF1A2, EGFR, EGLN3, EIF3F, EIF3G, EIF4A2, EIF5, ENO2, EPS8L2, ESS2, FAF2, FAM13B, FBXO38, FBXO9, FDXR, FEM1B, FEZ2 (PMID 19376846)
- FHL2, FLII, FLNA, FNBP1, FNBP4, FOXD1, FOXO3, FTH1, FXR2, FYB1, GATA6, GCC2, GDF15, GFER, GNAI3, GOLGB1, GOLIM4, GOSR1, GPATCH1, GPBP1L1, GPR21, GPR27, GPRC5A, GPX3, GRB10, GRB2, GRN, GRSF1, GTF2H1, GTF3C3, H2AC25, CDV3, HADH, HEBP1, HELZ, HERPUD1, HGS, HLA-E, HLA-G, HMGCR, HNRNPD, HOXA10, HOXC6, HSD17B12, HSD17B7, HSF1, HSPA13, HSPA4, IBTK, IDI1, IDS, IER3, IER5, IGFBP6, IL18, IL6, ING2, INO80B, INPP5E, INSIG1, ISCU, ITGB5, ITM2B, ITSN1, JAG2, JMJD1C, KATNB1, KCNK1, KCTD9, KDM4B, KDM5A, KDM5B, KDM6A, KDM6B, KHDRBS1, KIDINS220, KLC1, KLHL2, KLHL7, KMT2B, KMT5A, KPNA3, KRT19, LAMB3, LAMP2, LARP4, LDLR, LIMS1, LMBRD1, LMNA, LONP1, LOXL2, LPCAT1, LPIN1, LRRC42, LRRC47, LRRFIP2, LSR, MTDH, LZTFL1, MAFF, MALT1, LEMD3, MAN2B1, MAP1B, MAP2K1, MAP2K2, MAP2K4, MAP4K3, MAP7, MAP7D1, MAPK6, MARCHF5, MARCHF7, MED17, MED21, MET, MIA2, MICA, MIER2, MIR22HG, MKNK2, MKRN2, MORC3, MOSPD1, MPHOSPH10, MRPS30, MSX2, MT1X, MT2A, MTHFD2L, MXI1, MYO6, N4BP1, NAGPA, NAP1L1, NCKAP1, NCOA3, NDEL1, NEBL, NEFL, NEK7, NENF, NFIL3, NIBAN1, NOL7, NOP53, NPC2, NR1D2, NR4A2 (PMID 19376846)
- NRBF2, NSFL1C, NUAK1, NUDT3, NUP50, NUP58, NUS1, OASL, ORC4, OSBPL2, OXR1, P4HA1, PAFAH1B1, PAIP1, PANK2, PANK3, PANK4, PAPOLA, PAWR, PBXIP1, PCDHGC3, PDE4D, PELO, PEX14, PGRMC1, PHF20, PHLDA2, PHLDA3, PHTF1, PIAS4, PIGA, PIK3C3, PKP3, PLAGL1, PLEKHF2, PLOD2, PMAIP1, PNKP, PNRC1, POFUT2, POLR1D, POLR2C, POLR2M, POLR3F, PPFIA1, PPM1B, PPM1D, PPP1R2, PPP1R3C, PPP2CB, PPP3CC, PPP4R3A, PRG1, PRKCI, PRRX1, PSAP, PSMA2, PSMB4, PSMB6, PSMC6, PSMD1, PSMD14, PSMD3, PSMD5, PTBP3, PTEN, PTTG1IP, PWWP3A, PYROXD1, RAB1A, RAB21, RAB22A, RAB32, RAB3GAP1, RAB40B, RAB5IF, RAB6A, RAB6C, RABGGTB, RAC1, RAD17, RAD50, RALGDS, RANBP2, RAP2C, RB1CC1, RBCK1, RBM25, RBPJ, RBPMS, RCHY1, RDH11, RETREG1, RHBDD3, RHBDF1, RHEB, RHOB, RHOT1, RIF1, RMND5A, RND3, RNF11, RNF111, RNF115, RNF126, RNF13, RNF14, RNF19B, RNF44, RNF6, RPL27, RPL27A, RPL37A, RPS10, RPS11, RPS19, RRAS2, RWDD1, SAFB, SAP30, SAP30L, SARAF, SAT1, SAV1, SC5D, SCD, SCN1B, SDF4, SEC24D, SEC31A, SECISBP2L, SERPINB13, SERTAD2, SESN1, CLASRP, SFSWAP, SH3BP4, SH3BP5, SH3GLB1, SIKE1, SIN3B, SIRT7, SLC11A2, SLC1A1, SLC20A1, SLC25A36, SLC25A37, SLC35A3, SLC7A1, SLC7A6 (PMID 19376846)
- SLF2, SMPDL3A, SMURF2, SNAP29, SNTB2, SNX10, SNX13, SNX3, SNX4, SOCS5, SON, SP100, SPAG1, SPAG9, SPART, SPAST, SPP1, SPSB3, SPTAN1, SPTLC2, SREBF1, SRPX, SRRM2, SS18L1, SSR4, STAM2, STK17A, STK38L, STX16, STX6, SWAP70, VAMP7, TAF1D, TAF9, TAX1BP1, TBC1D12, TBC1D17, TBCA, TBCE, TCF3, TENT4A, TES, TEX10, TIAL1, TIPARP, TLE1, TLE3, TMEFF1, TMEM248, TMEM259, TMOD1, TNFRSF10B, TNFSF9, TNPO1, TOMM70, TRAK1, TRAK2, TRAPPC2B, TRAPPC8, TRIB3, TRIP10, TRIP6, TRIT1, TRMT1, TTF1, TUBB, TUFT1, TWF1, UBAP1, UBE2B, UBE2D1, UBE2D2, UBE2G1, UBE2H, UBE2M, UBE3A, UBFD1, UBL3, UBN1, UBXN4, UFM1, UNKL, UPF3B, URI1, USP11, USP15, USP36, USP47, UVRAG, VAMP4, VAT1, VGLL4, VIM, VLDLR, VPS26A, VPS37B, VPS4B, WAPL, WAS, WASF2, WDR45B, WDR47, WSB1, WWP1, XPNPEP1, YBX3, YEATS2, YKT6, YY1, ZBTB1, ZBTB17, ZCCHC10, ZCCHC8, ZEB1, ZFAND3, ZFAND5, ZMAT3, ZMYM5, ZNF16, ZNF274, ZNF292, ZNF335, ZNF43, ZNF430, ZNF562, ZNF7, ZNF764, ZPR1, ZYX, ZZEF1 (PMID 19376846)
- AAR2, ABCB6, ABHD4, ACO2, ACOT7, AFF4, AIFM2, AKIRIN2, ALKBH5, ALS2, AMFR, ANGPTL4, ANKZF1, APOL2, ARID3B, ARL8A, ARRDC3, ATG14, ATP6V0B, ATP6V1B2, CSRNP1, AZI2, BAG1, BAG3, BAIAP2, BANP, BNIP3, BRD2, BRF2, BSDC1, C1orf52, CALCOCO2, CAMSAP1, CBLL1, CBR3, CCDC6, CDK19, CDKN1A, CHPF2, CILK1, CLIP3, CLK1, CLK3, CLU, CNKSR3, CPEB4, CRBN, CRY2, CSNK2A2, CTDP1, CTSD, CTSL, CYB5R1, DAP3, DCP1A, DCTN4, DDX3Y, DEDD2, DENND5A, DNAJA1, DNAJB1, DNAJB4, DNAJB6, DNAJB9, DNPEP, DPF2, DUSP5, DYNC1H1, EAF1, ELMO2, EMC3, EPHX1, ERN1, ERO1A, ETV3, FAM13A, FAM219A, FAM53C, FBXL20, FBXO30, FEM1C, FHL3, FLNC, FLYWCH1, FNTA, FOS, FTH1P7, FTL, FXR1, GABARAPL1, GADD45A, GATAD2B, GCLC, GCLM, GGNBP2, GLA, GOLGA7, GSR, GTF2F1, GTF3C4, H2BC12, HBP1, HIPK1, HLA-B, HLA-C, HSF2, HSPA1B, HSPA8, HSPA9, HSPB1, HSPH1, IFI44, IFRD1, IGF2R, ILRUN, INTS10, IP6K2, ITGA1, ITPKC, JMJD6, JUNB, KCMF1, KCTD5, KDM2A, KDM3A, KDM4A, KIF1B, KIF21A, KLHDC10, KLHL21, KLHL24, LARP1, LARP6, LGALS8, LGMN, LIN54, LMTK2, MAFG, MAFK, MAP1LC3B, MAPK7, MAPK8IP3, ME1, MED13, MED15, MEF2D, MKRN1, MLLT11, MPZL1, MRNIP (PMID 19320972)
- MXD1, NGLY1, NPC1, NPLOC4, NRDC, NRIP3, NXPE3, OPTN, ORC3, OSER1, OSGIN1, P4HA2, PCYT1A, PFKFB3, PHC3, PHF1, PI4K2A, PIP5K1A, PITHD1, PLAA, PLEKHB2, PLEKHF1, PLEKHM1, PLEKHO2, PLK3, PNPLA8, PPP1R15A, PPP6R1, PRDM2, PSMB2, PSMC4, PSMD12, PSMD13, PSMD2, PSMD6, PSMD8, PTGR1, PTPN23, PWWP2B, RAB11FIP5, RAD54L2, RANBP10, RANBP9, RBM15, RBSN, RDH10, RGS2, RHBDD2, RIOK3, RIT1, RLF, RMC1, RNF10, RNF103, RORA, RPS6KC1, RRAGC, RTCA, RTN3, SAMD4B, SAMD8, SAP130, SART3, SCPEP1, SDE2, SEC24B, SELENOK, SF3A2, SLC2A3, SLC30A1, SLC3A2, SLCO4A1, SLU7, SMG1, SNIP1, SOD1, SQSTM1, SRXN1, SSH1, STAM, STARD7, STK35, SUCO, SUPT6H, TBC1D15, TBC1D24, TESK1, TFDP2, TFG, TMBIM1, TMEM115, TMEM59, TNFRSF1A, TNIP1, TNKS, TOB1, TRIB1, TRIM2, TRIM33, TSC1, TSPYL2, TTBK2, TUBA4A, TUBB2A, TXNL1, UBALD2, UBE2K, UBE2O, UBOX5, UBR2, UBR3, UBR4, UFD1, ULK1, UNC45A, UPP1, USP14, USP38, VRK3, WBP2, WDR26, WIPI2, YPEL5, YY1AP1, ZFAND2A, ZFYVE1, ZNF277, ZNF282, ZNF394, ZNF473, ZNF71, ZNFX1, ZSCAN31 (PMID 19320972)
- AGPAT3, ALDOA, AXL, BNIP3L, CANX, CNIH1, CTNNB1, DLG1, DNAJA2, EEF1A1, EEF1G, EIF1, EIF4A1, GPM6A, HOXA9, HSP90AB1, HSPA1A, IFNA4, LDHA, MGST1, OAT, OAZ1, PGF, PGK1, PHF21A, PLA2R1, PPIA, RACK1, RPL15, RPL35A, RPL36AL, SCAMP1, SDC3, SERPINC1, SERPINH1, SIN3A, SLC12A5, SLC25A6, SLC6A11, SMAP1, ST13, STXBP1, TKT, TNFRSF9, TSHZ1, UBA52, UBB, UBC, WFDC2 (PMID 17553155)
- AIPL1, AKR1C1, ASB2, CBLN4, CDH2, CRB1, CST6, DNAH14, EDN2, FN1, GPI, GPR65, GPX7, HLA-DPA1, ITIH5, LRP8, LRRC2-AS1, MAGI2, MCHR1, MGAT4A, PFKFB4, PPFIA4, PTGS2, RUNX1, SAA3P, SLC2A14, SORCS3, SOX6, SULT2A1, TCF19, TTLL7, WDR64, WHRN, XAGE2 (PMID 20105288)
- ARRDC4, BCL6, CD53, CDK5RAP2, CEBPB, CTSV, DCUN1D3, EID3, EMP1, FLNB, GPAT3, INHBE, ISG20, ITPR1, KLF6, MT1A, MT1E, NIBAN2, NOTCH1, PAEP, PARPBP, PHLDA1, PRSS2, RAB7B, RIMBP3, RN7SK, RNA5S9, SERPINE2, SLC7A11, SLCO2B1, TXNRD1, UGDH, XIRP1 (PMID 22941251)
- ACKR3, CA12, CD93, CLEC4D, CXCL3, CXCL5, FCRLB, FPR1, FPR2, G0S2, HCK, IL1RN, LILRB1, LRRC25, MARCHF1, MCEMP1, MMP10, P2RY2, PTX3, RIN2, SLPI, TGM2, TNFRSF21 (PMID 23052192)
- ACTN1, CLIC4, CTNNA1, CXCR4, ITGA4, ITGAL, ITGB2, ITK, JAM3, MAPK14, NF1, PARD6B, PIK3CA, PIK3CB, PIK3CG, PTPN11, RASSF5, ROCK1, ROCK2, SYK, VAV3 (PMID 26314263)
- AK4, ALDOC, ANG, BHLHE40, CSRP2, FAM162A, GYS1, HCFC1R1, HILPDA, INSIG2, LIMCH1, PGM1, RAB20, SLC16A3, SPAG4, SPOCK1, STBD1, TMEM45A (PMID 22202117)
- ANKRD37, ENO1, HK2, MIF, NPPB, PDK1 (PMID 19502547)
- EGF, HBEGF, PDGFA, TGFB1 (PMID 26800359)
- ATP7A, LOX, SLC31A1 (PMID 24614111)
- BAX, FAS, FASLG (PMID 18078969)
- GPT2, PDCD4, POFUT4 (PMID 24356939)
- GAPDH, NDRG1 (PMID 10646848)
- HIF1A, IL1B (PMID 16504308)
- LEP, SLC2A1 (PMID 12032628)
- ADM (PMID 11754965)
- AQP1 (PMID 22415096)
- ARHGAP45 (PMID 26095815)
- ARNT (PMID 29960020)
- CCN2 (PMID 17034590)
- CP (PMID 10777486)
- CXCL10 (PMID 25183586)
- CXCL12 (PMID 22652775)
- CXCL8 (PMID 17082639)
- CYP2A6 (PMID 11038160)
- DDIT4 (PMID 17307335)
- ECE1 (PMID 25469848)
- EDN1 (PMID 10939628)
- EGLN1 (PMID 15695372)
- EPO (PMID 11090055)
- ERV3-1 (PMID 23847767)
- FLT1 (PMID 24840734)
- GBE1 (PMID 15094311)
- HIF3A (PMID 16775626)
- HMOX1 (PMID 16309584)
- IGF2 (PMID 25100165)
- KMT2A (PMID 26378417)
- MCL1 (PMID 15611089)
- MEG3 (PMID 33175458)
- NEK8 (PMID 25451921)
- NOS2 (PMID 25281833)
- NQO1 (PMID 29966676)
- PGR (PMID 12746304)
- SERPINE1 (PMID 18344023)
- TP53 (PMID 22269387)
- VEGFA (PMID 11886167)

Cobaltous chloride results in increased expression of protein:
- CD44, ICAM1, ITGA2, ITGA5 (PMID 16798617)
- CD24, PROM1, SOX2 (PMID 24842335)
- IL1B, TNF, TP53 (PMID 20974702)
- ACE2, SNAI1 (PMID 29673971)
- BBC3, CDKN1A (PMID 21687937)
- BCL2, CLU (PMID 16827160)
- DDIT4, SP1 (PMID 17307335)
- ENO1, VAT1 (PMID 22339908)
- ENTPD1, NT5E (PMID 27899277)
- FN1, VIM (PMID 26174737)
- AQP1 (PMID 22415096)
- AR (PMID 23212659)
- BAX (PMID 14741615)
- CA9 (PMID 19808899)
- CD83 (PMID 16099135)
- CD86 (PMID 19665512)
- CXCL12 (PMID 22652775)
- CXCL8 (PMID 25803856)
- CXCR4 (PMID 25815440)
- EDN1 (PMID 25469848)
- EPAS1 (PMID 21036805)
- EPO (PMID 11090055)
- F3 (PMID 25569083)
- FLT1 (PMID 24840734)
- GLI1 (PMID 37301138)
- HIF1A (PMID 11886167)
- HIF3A (PMID 16775626)
- HMOX1 (PMID 16309584)
- KDM3A (PMID 23546878)
- LOX (PMID 24614111)
- MCL1 (PMID 15611089)
- MDM2 (PMID 19714248)
- MSTN (PMID 20884321)
- NAT10 (PMID 32638257)
- NDRG1 (PMID 11006124)
- NEK8 (PMID 25451921)
- PDK4 (PMID 25630799)
- PGR (PMID 12746304)
- PTGS2 (PMID 17640750)
- RELA (PMID 29966676)
- RNF7 (PMID 16874460)
- SIRT1 (PMID 22245592)
- SLC2A1 (PMID 15525582)
- VEGFA (PMID 13679210)

Cobaltous chloride results in decreased expression of protein:
- BCAS2, COPE, COX5A, EIF1AX, GRPEL1, ITPA, LDHB, NSFL1C, NUDT5, PCMT1, SEC13, SSBP1, SUGT1, UCHL3 (PMID 16622835)
- CDH1, HIF1AN (PMID 26174737)
- CEBPB, GPX4 (PMID 29673971)
- COL18A1, SERPINH1 (PMID 13679210)
- EGLN1, MYC (PMID 22245592)
- ALPL (PMID 21882223)
- BCL2 (PMID 14741615)
- BIRC3 (PMID 25125499)
- COX4I1 (PMID 18515279)
- CXCL14 (PMID 31734321)
- CYP3A4 (PMID 19695866)
- DICER1 (PMID 25351418)
- ESR1 (PMID 12746304)
- HIF1A (PMID 16775626)
- HIPK2 (PMID 19714248)
- MME (PMID 23138928)
- NCOA2 (PMID 26350169)
- NFKBIA (PMID 17034590)
- OCLN (PMID 19324842)
- PRDX1 (PMID 22339908)
- S100A1 (PMID 24244340)
- TIMP2 (PMID 17553155)

Cobaltous chloride results in decreased secretion of protein:
- ATRN, BGN, C3, CFB, CHI3L1, CPA4, CRIM1, CSF1, CST3, EFEMP1, FBLN1, FBN2, FSTL1, GRN, IGFBP7, LAMA4, LAMA5, PCSK9, PLBD2, PXDN, SERPINA1, TGFBI, VCAN (PMID 22079246)
- IL10, IL2, TNF (PMID 17291400)
- CGB3 (PMID 15708366)
- FGF21 (PMID 22917661)
- VEGFA (PMID 25016925)

Cobaltous chloride affects the expression of mRNA alternative form:
- ALAS1, BAZ2B, BBS9, CEP41, EP400, FNDC3B, HNRNPDL, MFN2, PCIF1, PHF14, PHLDB1, PPM1M, RAPGEF6, TNFRSF10B, UBAP2 (PMID 19320972)

Cobaltous chloride results in increased activity of protein:
- CASP3, CASP8 (PMID 16374551)
- PLD1, PLD2 (PMID 17640750)
- CASP9 (PMID 21687937)
- CAT (PMID 23326189)
- CYP2A6 (PMID 11038160)
- HIF1A (PMID 11090055)
- HMOX1 (PMID 11232018)
- MAN2C1 (PMID 16848760)
- METAP2 (PMID 12718546)
- MMP2 (PMID 22534113)
- PARP1 (PMID 25125499)
- SP1 (PMID 17307335)

Cobaltous chloride results in increased secretion of protein:
- ADM (PMID 22178239)
- ANG (PMID 16490744)
- CCL2 (PMID 21110705)
- CRH (PMID 11232018)
- CXCL10 (PMID 25183586)
- CXCL8 (PMID 16099135)
- EDN1 (PMID 27297870)
- ERAP1 (PMID 22079246)
- IGFBP3 (PMID 16682453)
- IL1B (PMID 21779360)
- IL6 (PMID 19101624)
- LEP (PMID 12032628)
- VEGFA (PMID 10971326)

Cobaltous chloride results in increased phosphorylation of protein:
- MAPK1, MAPK3 (PMID 17640750)
- MAPK8, MAPK9 (PMID 19101624)
- MTOR, RPS6KB1 (PMID 25446852)
- AKT1 (PMID 27297870)
- CHEK1 (PMID 20228066)
- H2AX (PMID 22172632)
- NFKBIA (PMID 25803856)
- PRKAA1 (PMID 24386346)
- RELA (PMID 21533553)
- YES1 (PMID 24790010)
